TNFR1 (TNFRSF1A-RIPK1 INDUCED NOX1)
Signalling relations curated in SPIKE. Organism: Homo sapiens.
iNVOLVED IN NEKROSIS

Complex with members: RIPK1, TNFRSF1A, TNF, TRADD, NOX1, RAC1